EC 1.14.14.162: flavanone 2-hydroxylase

Other names: (2S)-flavanone 2-hydroxylase; CYP93B1; CYP93G2; licodione synthase
Class: Oxidoreductases (EC 1.-.-.-) > Acting on paired donors, with incorporation or reduction of molecular oxygen. The oxygen incorporated need not be derived from O2 (EC 1.14.-.-) > With reduced flavin or flavoprotein as one donor, and incorporation of one atom of oxygen (EC 1.14.14.-)
Reaction catalysed:
- a flavanone + reduced [NADPH--hemoprotein reductase] + O2 = a 2-hydroxyflavanone + oxidized [NADPH--hemoprotein reductase] + H2O + H(+)
Rhea reactions: a flavanone + reduced [NADPH--hemoprotein reductase] + O2 = a 2-hydroxyflavanone + oxidized [NADPH--hemoprotein reductase] + H2O + H(+) (RHEA:57584)
Comments:
- A cytochrome P450 (heme thiolate) plant enzyme that catalyzes the 2-hydroxylation of multiple flavanones such as (2S)-naringenin, (2S)-eriodictyol, (2S)-pinocembrin, and (2S)-liquiritigenin.
- The products are meta-stable and exist in an equilibrium with open forms such as 1-(4-hydroxyphenyl)-3-(2,4,6-trihydroxyphenyl)propane-1,3-dione.
- Formerly EC 1.14.14.140.
Cofactors recorded on its proteins: heme (2)
Pathways recorded on its proteins:
- Secondary metabolite biosynthesis; flavonoid biosynthesis (2)

Swiss-Prot proteins (2 in 2 organisms):
- Glycyrrhiza echinata (Licorice): CYP93B1 (P93149)
- Oryza sativa subsp. japonica (Rice): CYP93G2 (Q5VRI5)
